PMID:32275929 TMEM70 Hsap
Organism: Homo sapiens
Type: Gene Ontology causal activity model

Activities:
1. protein-macromolecule adaptor activity, enabled by TMEM70 [PMID 32275929]
   occurs in: mitochondrial inner membrane [PMID 32275929]
   part of: mitochondrial proton-transporting ATP synthase complex assembly [PMID 32275929]

2. protein-macromolecule adaptor activity, enabled by TMEM70 [PMID 32275929]

Gene products: TMEM70